RHEA:85915: a 1,2-diacyl-sn-glycero-3-phospho-(1D-myo-inositol-4,5-bisphosphate)(in) = a 1,2-diacyl-sn-glycero-3-phospho-(1D-myo-inositol-4,5-bisphosphate)(out)

Participants:
- a 1,2-diacyl-sn-glycero-3-phospho-(1D-myo-inositol-4,5-bisphosphate) [1-phosphatidyl-1D-myo-inositol 4,5-bisphosphate(5−)] (inside): CHEBI:58456; formula C11H14O19P3R2, charge -5; SMILES *C(=O)OC[C@H](COP(=O)([O-])O[C@@H]1[C@H](O)[C@H](O)[C@@H](OP(=O)([O-])[O-])[C@H](OP(=O)([O-])[O-])[C@H]1O)OC(*)=O
- a 1,2-diacyl-sn-glycero-3-phospho-(1D-myo-inositol-4,5-bisphosphate) [1-phosphatidyl-1D-myo-inositol 4,5-bisphosphate(5−)] (outside): CHEBI:58456; formula C11H14O19P3R2, charge -5; SMILES *C(=O)OC[C@H](COP(=O)([O-])O[C@@H]1[C@H](O)[C@H](O)[C@@H](OP(=O)([O-])[O-])[C@H](OP(=O)([O-])[O-])[C@H]1O)OC(*)=O
Reaction SMILES (left to right): *C(=O)OC[C@]([H])(COP(=O)([O-])O[C@@H]1[C@H](O)[C@H](O)[C@@H](OP(=O)([O-])[O-])[C@H](OP(=O)([O-])[O-])[C@H]1O)OC(*)=O>>*C(=O)OC[C@]([H])(COP(=O)([O-])O[C@@H]1[C@H](O)[C@H](O)[C@@H](OP(=O)([O-])[O-])[C@H](OP(=O)([O-])[O-])[C@H]1O)OC(*)=O
Status: approved, transport across a membrane, chemically balanced.
Cross-references: Reactome R-HSA-8874470.2

Enzymes curated in Swiss-Prot (1 proteins, 1 organisms):
- Plasmodium falciparum (isolate 3D7): PF3D7_0629900, CRAL/TRIO domain-containing lipid transfer protein (C6KTD4; experimental; PMID:39426587)

Literature: PMID:39426587
